A biochemical reaction

## Equation
Pyridoxine + NADP+ <=> Pyridoxal + NADPH + H+

## Compounds
- NADPH (C00005, C21H30N7O17P3)
- NADP+ (C00006, C21H29N7O17P3)
- H+ (C00080, H)
- Pyridoxal (C00250, C8H9NO3)
- Pyridoxine (C00314, C8H11NO3)

## Substrate-product pairs
- NADPH / NADP+ (RC00001)
- Pyridoxal / Pyridoxine (RC00116)

## Pathways
- Vitamin B6 metabolism (map00750)
- Metabolic pathways (map01100)
- Microbial metabolism in diverse environments (map01120)

This reaction is pyridoxine:NADP+ 4-oxidoreductase.
KEGG reaction R01708

## Enzymes
- pyridoxine 4-dehydrogenase (EC 1.1.1.65)

## Orthologs
- pyridoxine 4-dehydrogenase (K05275): budding yeast YPR127W; Arabidopsis PLR1; E. coli pdxI

## Cross-references
- RHEA: 16132
